Text mining of the figure suggests these Homo sapiens genes: KRAS, PARVG, PARVB, LIMS1, CAMK2D, STRADA, MAPK14, RPS6KA4, BMP2K, CAMK2G, MLKL, LIMK2, IRAK4, LIMK1, YES1, KIT, FRK, PTK6, EPHB3, PRKAB1, PRKAA1, PRKAG1, PTK2, TNS1, FER, PRKAA2, PRKAB2, MARK2, BRAF, WEE1, MAPK9, STK33, CDK13, MAP3K2, MAP3K1, CDC37, YWHAZ, YWHAG, CHEK2, TIMP1, ALDH2, SRRM1, IKBKE, YWHAE, YWHAB, THRAP3, ALDH1A1, PAICS, MCCC2, KPRP, KRT20, AHNAK, KRT2, TTR, HRNR, DEFA1, KRT10, DCK, PPAT, ALDH1B1, NENF, HINT1, FECH, ALDH1A2, SRSF1, NME4, VAT1, SRSF2, DERL1, NAPSA, KRT3, AIMP2, LIMS2, TTN, ABL2, MAP2K1, CAMK2B, TEC, AURKA, IRAK3, EGFR, SYK, DDR2, EPHA1, ULK3, CSK, TESK2, LRRK2, HSP90AA1, HSP90AB1, CSNK1D, LATS1, SRRM2, TBR1, GAK, TANK, AZI2, RIPK3, MIF, NQO2, ADK, SCLY, LIMS3, EPDR1, SUB1, EIF5B

Caption: Depicted are all proteins identified by drug affinity chromatography after background subtraction (as described for ) supplemented with all phosphoproteins identified by phosphoproteomics. Protein-protein interactions between observed proteins were retrieved from public databases. Each phosphosite is indicated as a red circle around the respective protein node. Red protein nodes indicate proteins that are (at least in part) of “mouse” origin in the respective xenograft samples and thus may originate from the tumor microenvironment, grey nodes indicate proteins never observed with any mouse-specific peptides. Dark blue pie slices: proteins involved in the MAPK signaling pathway, light blue pie slices: proteins involved in the integrin signaling pathway.
Paper: Identification of kinase inhibitor targets in the lung cancer microenvironment by chemical and phosphoproteomics. Manuela Gridling, et al. Mol Cancer Ther. ;13(11):2751-2762. PMC4221415, F5
Pathway figure: Identification of kinase inhibitor targets in the lung cancer microenvironment by chemical and phosphoproteomics
